MNXR160193: O specific antigen B band Pputida transport via ABC system periplasm

Reaction: Undecaprenyl diphospho 2 acetamido 2 deoxy D quinovose [side 1] + H(+) [side 2] + ADP [side 2] + phosphate [side 2] = Undecaprenyl diphospho 2 acetamido 2 deoxy D quinovose [side 2] + ATP [side 2] + H2O [side 2]
Mass and charge balanced. Transport between compartments.
Compounds:
- Undecaprenyl diphospho 2 acetamido 2 deoxy D quinovose (MNXM1094423; biggM:unquivo)
- H(+) (MNXM1; mnx:PROTON), H, charge 1, SMILES [H+]
- ADP (MNXM40333; chebi:456216), C10H12N5O10P2, charge -3, SMILES NC1=NC=NC2=C1N=CN2[C@@H]1O[C@H](COP(=O)([O-])OP(=O)([O-])[O-])[C@@H](O)[C@H]1O
- phosphate (MNXM9; chebi:43474), HO4P, charge -2, SMILES [H]OP(=O)([O-])[O-]
- ATP (MNXM3; chebi:30616), C10H12N5O13P3, charge -4, SMILES NC1=NC=NC2=C1N=CN2[C@@H]1O[C@H](COP(=O)([O-])OP(=O)([O-])OP(=O)([O-])[O-])[C@@H](O)[C@H]1O
- H2O (WATER; mnx:WATER), H2O, charge 0, SMILES [H]O[H]

The same reaction in each source database:
- BiGG OSKTabcpp (O specific antigen B band Pputida transport via ABC system periplasm): ADP C10H12N5O10P2 [cytosol] + H+ [cytosol] + Phosphate [cytosol] + Undecaprenyl diphospho 2 acetamido 2 deoxy D quinovose [periplasm] = ATP C10H12N5O13P3 [cytosol] + H2O H2O [cytosol] + Undecaprenyl diphospho 2 acetamido 2 deoxy D quinovose [cytosol]
